A drug

Properties
  Formula: C468H729N125O139S
  Exact mass: 10356.3539
  Mol weight: 10362.62

Efficacy
  Antineoplastic, Angiogenesis inhibitor, Receptor tyrosine kinase inhibitor

Targets
  VEGFR2 (KDR)

Pathways of the targets
  VEGF signaling pathway (hsa04370)
  Focal adhesion (hsa04510)

Interactions
  Drug interaction

Class
  Antineoplastic
  DG01918  Tyrosine kinase inhibitor
  DG01917  Receptor tyrosine kinase inhibitor

The drug described above: Pegdinetanib (USAN/INN)
KEGG drug D09945

Classification
  Drug groups > Antineoplastic > DG01918  Tyrosine kinase inhibitor > DG01917  Receptor tyrosine kinase inhibitor
  Target-based classification of drugs > Protein kinases > Receptor tyrosine kinases (RTK) > VEGFR family > VEGFR2 (KDR)

Comment
  PEGylated peptide
  angiogenesis inhibitor

Cross-references
  CAS: 906450-24-6
  PubChem: 124490627
